valclavam, (-)-2-(2-hydroxyethyl)clavam biosynthetic gene cluster from Streptomyces antibioticus (MIBiG BGC0001151)

Organism: Streptomyces antibioticus (NCBI taxon 1890)
Biosynthetic class: other, non-nrp beta-lactam
Locus: JN705801.1, positions 15432-35367. Evidence linking the locus to the compound: Knock-out studies
Annotation: completeness unknown, quality questionable.

Compounds
- valclavam: C14H23N3O6, 329.1587 Da; SMILES CC(C)[C@@H](C(=O)NC(C(C[C@H]1CN2[C@@H](O1)CC2=O)O)C(=O)O)N; bioactivity: antibacterial, antifungal, inhibitor; database ids pubchem:126919, pubchem:441132
- (-)-2-(2-hydroxyethyl)clavam: C7H11NO3, 157.0739 Da; SMILES OCC[C@H]1CN2[C@H](CC2=O)O1; bioactivity: antibacterial, antifungal; database ids npatlas:NPA01279

Genes, in cluster order
- psr (AFH74309.1; 843 aa, + strand): SanG. predicted role: regulatory
- atr (AFH74310.1; 467 aa, + strand): 4-aminobutyrate aminotransferase. predicted role: biosynthetic, additional; domain order Aminotran_3
- akr (AFH74311.1; 340 aa, + strand): Cvm1-like aldo/keto reductase. predicted role: biosynthetic, additional
- hmt (AFH74312.1; 416 aa, - strand): OrfA-like hydroxymethyltransferase
- ceaS3 (AFH74297.1; 571 aa, + strand): carboxyethylarginine synthase 3. predicted role: biosynthetic, additional; domains TPP_enzyme_N, TPP_enzyme_C
- bls3 (AFH74298.1; 507 aa, + strand): beta-lactam synthetase 3. predicted role: biosynthetic; domains GATase_7, BLS, Asn_synthase
- pah3 (AFH74299.1; 320 aa, + strand): proclavaminate amidinohydrolase 3
- cas3 (AFH74300.1; 324 aa, + strand): clavaminate synthase 3. predicted role: biosynthetic; domains CAS, TauD
- oat3 (AFH74301.1; 394 aa, + strand): ornithine acetyltransferase 3. predicted role: biosynthetic, additional
- oxr (AFH74302.1; 214 aa, - strand): oxidoreductase. predicted role: biosynthetic, additional; domains PF00881
- trn (AFH74303.1; 405 aa, - strand): major facilitator superfamily MFS_1 protein. predicted role: transport
- lig (AFH74304.1; 422 aa, - strand): ligase. predicted role: biosynthetic, additional; domains ATP-grasp_3, Dala_Dala_lig_C
- pah4 (AFH74305.1; 304 aa, - strand): proclavaminate amidinohydrolase 4
- ctr (AFH74306.1; 456 aa, - strand): transcriptional regulator. predicted role: other

References: PMID 22435762